Ortholog: uncharacterized protein
KEGG ortholog K07064

## Functional classification
* KEGG Orthology (KO) > Not Included in Pathway or Brite > Poorly characterized > Function unknown

## Genes in model organisms
* Mycobacterium tuberculosis H37Rv: vapC24, vapC25, vapC29, vapC7, vapC31, vapC33, vapC13, vapC35, vapC37, vapC38, vapC39, vapC41, vapC23, vapC43, Rv3180c, vapC44, vapC46, vapC47, vapC48

## Cross-references
* COG: COG1848
